Target: LCE1E
Organism: Homo sapiens
Identifier: Q5T753
Protein name: Late cornified envelope protein 1E

Regulation collected from pathway and interaction resources:
1. TP53 (Cellular tumor antigen p53) regulates transcription of LCE1E [HOCOMOCO, PAZAR, DoRothEA confidence C; PMID 21394211]
2. Binding partners, no direction known: KRTAP4-12 [HuRI, IntAct; PMID 32296183]; KRTAP5-11 [HuRI, IntAct; PMID 32296183]

Intercellular roles and location: intracellular